# Ferric ammonium citrate (JAN/USP)
KEGG drug D01644
Also called: Ferriseltz (TN)

Properties:
- Formula: C6H5O7. xFe. xNH3

Efficacy:
- Diagnostic aid (contrast medium)

Classification:
- Anatomical Therapeutic Chemical (ATC) classification > V VARIOUS > V08 CONTRAST MEDIA > V08C MAGNETIC RESONANCE IMAGING CONTRAST MEDIA > V08CA Paramagnetic contrast media > V08CA07 Ferric ammonium citrate
- Therapeutic category of drugs in Japan > 7  Agents not mainly for therapeutic purpose > 72  Intracorporeal diagnostic agents > 729  Miscellaneous > 7290  Miscellaneous
- Risk category of Japanese OTC drugs > Second-class OTC drugs > Inorganic and organic chemicals > Ferric ammonium citrate

Comment:
- Therapeutic category: 7290
- ATC code: V08CA07
- Product: D01644<JP>

Cross-references:
- CAS: 1185-57-5
- PubChem: 7848707
- ChEBI: 31604
- LigandBox: D01644
- NIKKAJI: J1.236J
